Organism: Rattus norvegicus
Source: miRTarBase
Content: experimentally tested microRNA to target interactions; genes are those of the organism named

Repressed targets with strong evidence (2):
- Map2 (microtubule-associated protein 2): Western blot (site GAUACUUCCUCAUAUACUUGAA); PMID 17592044
- Pten (phosphatase and tensin homolog): Immunocytochemistry, Luciferase reporter assay, qRT-PCR, Western blot (site CAUGAAAAAAAAAAAACUUGAAU, ACUGUUAGGGAAUUUUACUUGAA); PMID 23783805

microRNA: rno-miR-26a-5p
